EC 4.2.1.31: maleate hydratase (BRENDA)
Reaction: (R)-malate = Maleate + H2O
Class: Lyases > Carbon-oxygen lyases > Hydro-lyases
Synonyms: D-malate hydro-lyase, HbzIJ, malease, maleic-acid hydratase
KEGG pathways: Butanoate metabolism; C5-Branched dibasic acid metabolism; Valine, leucine and isoleucine biosynthesis
BRENDA pathways: isoleucine metabolism
MetaCyc pathways: 2,5-xylenol and 3,5-xylenol degradation; L-isoleucine biosynthesis II

Protein in Pseudomonas oleovorans: studied in [Van der Werf 1995, Van der Werf 1993, Van der Werf 1997]
Natural substrates and products in Pseudomonas oleovorans: maleate -> ? (involved in 3-hydroxybenzoate degradation, enzyme is induced when organism grows on 3-hydroxybenzoate, growth-cycle dependent, maleate is no growth substrate due to lack of system for transport into cell) [Van der Werf 1997]
Substrates and products in Pseudomonas oleovorans: citraconate -> D-citramalate [Van der Werf 1995]; maleate counterion greatly affects enzyme activity and solute substrate concentration, Ca2+ at 750 mM optimal, followed by Mg2+ [Van der Werf 1995]; 2,3-dimethylmaleate -> ? (0.8% of turnover of maleate, equlibrium constant: 11.2) [Van der Werf 1993]; citraconate -> D-citramalate (54% of turnover of maleate, equlibrium constant: 104) [Van der Werf 1993]; maleate -> (R)-malate (equilibrium constant: 2050) [Van der Werf 1993]
Activators (+) in Pseudomonas oleovorans: No requirement [Van der Werf 1993]
Inhibitors (-) in Pseudomonas oleovorans: Ba2+ (36% inhibition at 100 mM, formation of substrate/product precipitate) [Van der Werf 1995]; Ca2+ (20% inhibition at 250 mM) [Van der Werf 1995]; D-malate (important for commercial use, liquid/crystal two phase systems developed to minimize effect) [Van der Werf 1995]; iodoacetamide [Van der Werf 1995]; Maleate (important for commercial use, liquid/crystal two phase systems developed to minimize effect) [Van der Werf 1995]; Mg2+ (16% inhibition at 250 mM) [Van der Werf 1995]; 2,2-dimethylsuccinate (Ki: 0.025 mM) [Van der Werf 1993]; CuSO4 (60% inhibition at 1 mM) [Van der Werf 1993]; D-citramalate (Ki: 0.083 mM) [Van der Werf 1993]; D-malate (Ki: 0.63 mM) [Van der Werf 1993]; Fe2(SO4)3 (67% inhibition at 1 mM) [Van der Werf 1993]; HgCl2 (complete inhibition at 1 mM) [Van der Werf 1993]; iodoacetamide (complete inhibition at 1 mM) [Van der Werf 1993]; p-chloromercuribenzoate (complete inhibition at 0.1 mM) [Van der Werf 1993]; ZnSO4 (complete inhibition at 1 mM) [Van der Werf 1993]
Ki in Pseudomonas oleovorans: 0.025 mM for 2,2-dimethylsuccinate [Van der Werf 1993]; 0.083 mM for D-citramalate [Van der Werf 1993]
KM in Pseudomonas oleovorans: 0.2 mM for citraconate [Van der Werf 1993]; 0.35 mM for Maleate [Van der Werf 1993]
Specific activity in Pseudomonas oleovorans: 108 µmol/min/mg [Van der Werf 1993]
Subunits in Pseudomonas oleovorans: dimer (alpha1 beta1, 1 * 57000 + 1 * 24000, SDS-PAGE) [Van der Werf 1993]
Molecular weight in Pseudomonas oleovorans: 24000 Da (alpha1 beta1, 1 * 57000 + 1 * 24000, SDS-PAGE) [Van der Werf 1993]; 57000 Da (alpha1 beta1, 1 * 57000 + 1 * 24000, SDS-PAGE) [Van der Werf 1993]; 89000 Da (gel filtration) [Van der Werf 1993]
pH optimum in Pseudomonas oleovorans: 7.5 (enzyme assay at) [Van der Werf 1993]; 8 [Van der Werf 1993]
Temperature optimum in Pseudomonas oleovorans: 30 °C (enzyme assay at) [Van der Werf 1993]; 45 °C [Van der Werf 1993]
Stability in Pseudomonas oleovorans: DL-malate stabilizes [Van der Werf 1993]
Application in Pseudomonas oleovorans: synthesis (biosynthesis of synthons for fine chemicals industry, description of a crystal-liquid two-phase system and soluble metal-organic acid complex system for fermentation which minimizes substrate inhibition and thereby increases efficiency) [Van der Werf 1995]

Protein in Arthrobacter sp.: studied in [Ueda 1994, Ueda 1993]
Substrates and products in Arthrobacter sp.: bromomaleate -> (-)-erythro((2S, 3S)-3-)-bromomalate [Ueda 1994]; chloromaleate -> (-)-erythro((2S, 3S)-3-)-chloromalate [Ueda 1994]; citraconate -> D-citramalate [Ueda 1994]; maleate + H2O <=> (R)-malate [Ueda 1994, Ueda 1993]
Metals and ions in Arthrobacter sp.: Fe2+ (353% activation at 2 mM) [Ueda 1993]; Mn2+ (49% activation at 2 mM) [Ueda 1993]
Activators (+) in Arthrobacter sp.: activation by Fe2+ and L-cysteine, or other sulfhydryl compounds [Ueda 1993]
Inhibitors (-) in Arthrobacter sp.: (2R,3S)-tartaric acid (Ki: 3.15 mM) [Ueda 1994]; acetylenedicarboxylate (Ki: 4.55 mM) [Ueda 1994]; oxaloacetic acid (Ki: 8.22 mM) [Ueda 1994]; 2,2'-dipyridyl [Ueda 1993]; CdCl2 (24% inhibition at 2 mM) [Ueda 1993]; CuSO4 (32% inhibition at 2 mM) [Ueda 1993]; Fe2(SO4)3 (41% inhibition at 2 mM) [Ueda 1993]; HgCl2 (25% inhibition at 2 mM) [Ueda 1993]; o-phenanthroline [Ueda 1993]; p-chloromercuribenzoate [Ueda 1993]
Ki in Arthrobacter sp.: 3.15 mM for (2R,3S)-tartaric acid [Ueda 1994]; 4.55 mM for acetylenedicarboxylate [Ueda 1994]; 8.22 mM for oxaloacetic acid [Ueda 1994]
KM in Arthrobacter sp.: 2.74 mM for 2-chloromaleate [Ueda 1994]; 3.27 mM for 2-bromomaleate [Ueda 1994]; 3.85 mM for Maleate [Ueda 1994, Ueda 1993]; 4.55 mM for citraconate [Ueda 1994]
Specific activity in Arthrobacter sp.: 6.55 µmol/min/mg [Ueda 1993]
Subunits in Arthrobacter sp.: dimer (alpha1 beta1, 1 * 58000 + 1 * 28000, SDS-PAGE) [Ueda 1994]
Molecular weight in Arthrobacter sp.: 28000 Da (alpha1 beta1, 1 * 58000 + 1 * 28000, SDS-PAGE) [Ueda 1994]; 58000 Da (alpha1 beta1, 1 * 58000 + 1 * 28000, SDS-PAGE) [Ueda 1994]; 90000 Da (gel filtration) [Ueda 1994]
pH optimum in Arthrobacter sp.: 8.5 [Ueda 1993]
pH range in Arthrobacter sp.: 7-8.5 [Ueda 1993]
Temperature optimum in Arthrobacter sp.: 45 °C [Ueda 1994]
pH stability in Arthrobacter sp.: 6 (rapidly inactivated below) [Ueda 1993]
Thermal stability in Arthrobacter sp.: 40 °C (20% inactivation after 30 min) [Ueda 1993]
Application in Arthrobacter sp.: synthesis (use for synthesis of chiral synthons considered) [Ueda 1994]

Protein in Oryctolagus cuniculus: rabbit [Britten 1969, Dreyer 1985, Englard 1967]
Reaction and mechanism in Oryctolagus cuniculus: (R)-malate = maleate + H2O (Fe-S cluster involved in catalysis, trans hydration) [Britten 1969, Dreyer 1985]; (R)-malate = maleate + H2O (stereochemistry of overall reaction is trans, according to magnetic resonance spectroscopy and optical rotatory properties) [Englard 1967]
Natural substrates and products in Oryctolagus cuniculus: maleate -> ? (product enters citric acid cycle) [Dreyer 1985]
Substrates and products in Oryctolagus cuniculus: maleate -> (R)-malate [Britten 1969, Dreyer 1985]; maleate -> (R)-malate (threo-D-malate-3-d) [Englard 1967]
Metals and ions in Oryctolagus cuniculus: Co2+ (can replace Fe2+) [Dreyer 1985]; Fe2+ (activates at 0.01-0.1 mM in the presence of Na2S and thiol, dependent on sequence of addition of compounds) [Dreyer 1985]; Ni2+ (can replace Fe2+) [Dreyer 1985]
Activators (+) in Oryctolagus cuniculus: absolute requirement for univalent anions, accompanying cations appear to be unimportant, relatively pH-independen in decreasing order: Br-, Cl-/ NO3-, I-, SCN-, formate, F-, acetate: 0, equation for activation effect of Cl- [Britten 1969]; absolute requirement for Cl-, 100% activation at 100 mM, Br-, SCN-, and NO3- can partly replace, accompanying cations relatively unimportant, S2- activates at 0.01-0.1 mM [Dreyer 1985]
Inhibitors (-) in Oryctolagus cuniculus: divalent anions [Dreyer 1985]; EDTA (80% inhibition at 1 mM) [Dreyer 1985]; K-acetate (weak) [Dreyer 1985]; Na-acetate (weak) [Dreyer 1985]; NH4+-acetate (weak) [Dreyer 1985]; nitrilo-triacetic acid (complete inhibition at 1 mM) [Dreyer 1985]; o-phenanthroline (65% inhibition at 1 mM) [Dreyer 1985]; p-chloromercuribenzoate (75% inhibition at 1 mM) [Dreyer 1985]; phosphate (92% inhibition at 100 mM) [Dreyer 1985]; Rb-acetate (weak) [Dreyer 1985]; RuCl3 (up to 100% inhibition at 0.25 mM, dependent on sequence of addition) [Dreyer 1985]
Specific activity in Oryctolagus cuniculus: 317 µmol/min/mg [Dreyer 1985]
Localisation in Oryctolagus cuniculus: soluble [Britten 1969]; cytoplasm [Dreyer 1985]
Source tissue in Oryctolagus cuniculus: renal cortex [Britten 1969, Dreyer 1985, Englard 1967]
Subunits in Oryctolagus cuniculus: monomer (1 * 69500, SDS-PAGE) [Dreyer 1985]; amino acid composition [Dreyer 1985]
Molecular weight in Oryctolagus cuniculus: 68540 Da (amino acid composition) [Dreyer 1985]; 69500 Da (1 * 69500, SDS-PAGE) [Dreyer 1985]
pH optimum in Oryctolagus cuniculus: 7.4 (enzyme assay at) [Britten 1969]
pH range in Oryctolagus cuniculus: 7.4-8.6 (enzyme assays between) [Dreyer 1985]
Temperature optimum in Oryctolagus cuniculus: 38 °C (enzyme assay at) [Britten 1969, Dreyer 1985]
Stability in Oryctolagus cuniculus: very unstable, Na2S stabilizes, only 15% loss of activity under anaerobic conditions [Dreyer 1985]
Application in Oryctolagus cuniculus: medicine (possibly involved in regulation of renal activity) [Britten 1969]

Protein in Pseudomonas alcaligenes: Q0QFQ7, Q0QFQ6 (Q0QFQ7: hbzI, Q0QFQ6: hbzJ) [Liu 2015]
Natural substrates and products in Pseudomonas alcaligenes: maleate + H2O -> (R)-malate (the enzyme is involved in maleylpyruvate catabolism in the gentisate pathway) [Liu 2015]
Substrates and products in Pseudomonas alcaligenes: maleate + H2O -> (R)-malate [Liu 2015]
Function in Pseudomonas alcaligenes: metabolism (the enzyme is involved in maleylpyruvate catabolism in the gentisate pathway) [Liu 2015]
Subunits in Pseudomonas alcaligenes: dimer [Liu 2015]
pH optimum in Pseudomonas alcaligenes: 7.4 (assay at) [Liu 2015]
Temperature optimum in Pseudomonas alcaligenes: 23 °C (assay at) [Liu 2015]
Cloning in Pseudomonas alcaligenes: expression in Escherichia coli [Liu 2015]
Names used in Pseudomonas alcaligenes: HbzIJ [Liu 2015]

Protein in Ectopseudomonas oleovorans: studied in [Van der Werf 1992]
Natural substrates and products in Ectopseudomonas oleovorans: maleate -> ? [Van der Werf 1992]
Substrates and products in Ectopseudomonas oleovorans: maleic acid + H2O -> (R)-malic acid [Van der Werf 1992]
pH optimum in Ectopseudomonas oleovorans: 7 (enzyme assay at) [Van der Werf 1992]; 7 [Van der Werf 1992]
Temperature optimum in Ectopseudomonas oleovorans: 25 °C [Van der Werf 1992]; 30 °C (enzyme assay at) [Van der Werf 1992]
Application in Ectopseudomonas oleovorans: synthesis (production of (R)-malic acid, which can be used as chiral synthon in organic chemistry or as resolving agent in resolution of racemic compounds) [Van der Werf 1992]

Protein in Zea mays: corn [Sacks 1951]
Natural substrates and products in Zea mays: maleate -> ? (metabolic role) [Sacks 1951]
Substrates and products in Zea mays: DL-malate -> maleate (16-25% of turnover in opposite direction) [Sacks 1951]
Source tissue in Zea mays: kernel [Sacks 1951]
pH optimum in Zea mays: 7.5 (enzyme assay at) [Sacks 1951]
Temperature optimum in Zea mays: 22 °C (enzyme assay at) [Sacks 1951]

Protein in Acinetobacter sp. / Actinoplanes sp. / Aspergillus sp. / Brevibacterium sp. / Corynebacterium sp. / Exophiala sp. / Hansenula sp. / Klebsiella sp. / Micrococcus sp. / Mycobacterium sp. / Nocardia sp. / Penicillium sp. / Phanerochaete sp. / Pichia sp. / Pleurotus sp. / Proteus sp. (in: enterobacteria) / Pseudomonas sp. / Rhodotorula sp. / Saccharomyces sp. / Schizosaccharomyces sp. / Sporobolomyces sp. / Streptomyces sp. / Trichosporon sp. / Xanthobacter sp. / Yarrowia sp. / [Candida] sp.: studied in [Van der Werf 1992]
Reaction and mechanism in Acinetobacter sp. / Actinoplanes sp. / Aspergillus sp. / Brevibacterium sp. / Corynebacterium sp. / Exophiala sp. / Hansenula sp. / Klebsiella sp. / Micrococcus sp. / Mycobacterium sp. / Nocardia sp. / Penicillium sp. / Phanerochaete sp. / Pichia sp. / Pleurotus sp. / Proteus sp. (in: enterobacteria) / Pseudomonas sp. / Rhodotorula sp. / Saccharomyces sp. / Schizosaccharomyces sp. / Sporobolomyces sp. / Streptomyces sp. / Trichosporon sp. / Xanthobacter sp. / Yarrowia sp. / [Candida] sp.: (R)-malate = maleate + H2O (generally high streospecificity for D-malate production) [Van der Werf 1992]
Natural substrates and products in Acinetobacter sp. / Actinoplanes sp. / Aspergillus sp. / Brevibacterium sp. / Corynebacterium sp. / Exophiala sp. / Hansenula sp. / Klebsiella sp. / Micrococcus sp. / Mycobacterium sp. / Nocardia sp. / Penicillium sp. / Phanerochaete sp. / Pichia sp. / Pleurotus sp. / Proteus sp. (in: enterobacteria) / Pseudomonas sp. / Rhodotorula sp. / Saccharomyces sp. / Schizosaccharomyces sp. / Sporobolomyces sp. / Streptomyces sp. / Trichosporon sp. / Xanthobacter sp. / Yarrowia sp. / [Candida] sp.: maleate -> ? (possibly involved in salvaging pathway of pyridine nucleotides under conditions of nutrient depletion) [Van der Werf 1992]
pH optimum in Acinetobacter sp. / Actinoplanes sp. / Aspergillus sp. / Brevibacterium sp. / Corynebacterium sp. / Exophiala sp. / Hansenula sp. / Klebsiella sp. / Micrococcus sp. / Mycobacterium sp. / Nocardia sp. / Penicillium sp. / Phanerochaete sp. / Pichia sp. / Pleurotus sp. / Proteus sp. (in: enterobacteria) / Pseudomonas sp. / Rhodotorula sp. / Saccharomyces sp. / Schizosaccharomyces sp. / Sporobolomyces sp. / Streptomyces sp. / Trichosporon sp. / Xanthobacter sp. / Yarrowia sp. / [Candida] sp.: 7 (enzyme assay at) [Van der Werf 1992]
Temperature optimum in Acinetobacter sp. / Actinoplanes sp. / Aspergillus sp. / Brevibacterium sp. / Corynebacterium sp. / Exophiala sp. / Hansenula sp. / Klebsiella sp. / Micrococcus sp. / Mycobacterium sp. / Nocardia sp. / Penicillium sp. / Phanerochaete sp. / Pichia sp. / Pleurotus sp. / Proteus sp. (in: enterobacteria) / Pseudomonas sp. / Rhodotorula sp. / Saccharomyces sp. / Schizosaccharomyces sp. / Sporobolomyces sp. / Streptomyces sp. / Trichosporon sp. / Xanthobacter sp. / Yarrowia sp. / [Candida] sp.: 30 °C (enzyme assay at) [Van der Werf 1992]

Protein in Arthrobacter sp. MCI2612: studied in [Ueda 1994, Ueda 1993]
Substrates and products in Arthrobacter sp. MCI2612: bromomaleate -> (-)-erythro((2S, 3S)-3-)-bromomalate [Ueda 1994]; chloromaleate -> (-)-erythro((2S, 3S)-3-)-chloromalate [Ueda 1994]; citraconate -> D-citramalate [Ueda 1994]; maleate + H2O <=> (R)-malate [Ueda 1994, Ueda 1993]

Protein in Pseudomonas alcaligenes NCIMB 9867: Q0QFQ7, Q0QFQ6 (Q0QFQ7: hbzI, Q0QFQ6: hbzJ) [Liu 2015]
Natural substrates and products in Pseudomonas alcaligenes NCIMB 9867: maleate + H2O -> (R)-malate (the enzyme is involved in maleylpyruvate catabolism in the gentisate pathway) [Liu 2015]
Substrates and products in Pseudomonas alcaligenes NCIMB 9867: maleate + H2O -> (R)-malate [Liu 2015]

References:
[Britten 1969] Britten, J.S.; Taggart, J.V. Anion activation of maleate hydratase (1969), Biochim. Biophys. Acta, 185, 220-227.
[Sacks 1951] Sacks, W.; Jensen, C.O. Malease, a hydrase from corn kernels (1951), J. Biol. Chem., 192, 231-236.
[Dreyer 1985] Dreyer, J.L. Isolation and biochemical characterization of maleic-acid hydratase, an iron-requiring hydro-lyase (1985), Eur. J. Biochem., 150, 145-154.
[Englard 1967] Englard, S.; Britten, J.S.; Listowsky, I. Stereochemical curse of the maleate hydratase reaction (1967), J. Biol. Chem., 242, 2255-2259.
[Van der Werf 1995] Van der Werf, M.J.; Hartmans, S.; Van der Tweel, W.J.J. Effect of maleate counterion on malease activity: production of D-malate in a crystal-liquid two-phase system (1995), Enzyme Microb. Technol., 17, 430-436.
[Van der Werf 1992] Van der Werf, M.J.; Van der Tweel, W.J.J.; Hartmans, S. Screening for microorganisms producing D-malate from maleate (1992), Appl. Environ. Microbiol., 58, 2854-2860.
[Van der Werf 1993] Van der Werf, M.J.; Van der Tweel, W.J.J.; Hartmans, S. Purification and characterization of maleate hydratase from Pseudomonas pseudoalcaligenes (1993), Appl. Environ. Microbiol., 59, 2823-2829.
[Ueda 1994] Ueda, M.; Yamada, H.; Asano, Y. The substrate specificity of maleate hydratase from Arthrobacter sp. strain MCI2612 (1994), Appl. Microbiol. Biotechnol., 41, 215-218.
[Ueda 1993] Ueda, M.; Asano, Y.; Yamada, H. Purification and characterization of maleate hydratase from Arthrobacter sp. strain MC12612 (1993), Biosci. Biotechnol. Biochem., 57, 1545-1548.
[Van der Werf 1997] Van der Werf, M.J.; Huybers, P.; Van den Tweel, W.J.J.; Hartmans, S. Induction of maleate hydratase in Pseudomonas pseudoalcaligenes (1997), World J. Microbiol. Biotechnol., 13, 279-282.
[Liu 2015] Liu, K.; Xu, Y.; Zhou, N.Y. Identification of a specific maleate hydratase in the direct hydrolysis route of the gentisate pathway (2015), Appl. Environ. Microbiol., 81, 5753-5760 .